curcuminoid biosynthesis

Organisms with evidence: Curcuma longa
Source: PlantCyc 17.0

Identifier: PWY-6432
Pathway class: Pigment Biosynthesis
Linked pathways: L-phenylalanine -> L-phenylalanine biosynthesis II
Expected taxonomic range: Curcuma
References: PMID 19622354, 19258320, 16081279, 18603793

Summary:
General Background Curcuminoids are a class of diarylheptanoid secondary metabolites produced in turmeric (Curcuma longa) and other related plant species. These yellow pigment compounds appear to offer numerous health benefits based on their anti-inflammatory, antioxidant, anti-tumor, and anti-amyloid properties [PMID 16413584, 15974909, 15863007, 18370854]. The rhizome of tumeric has been used both for medicine and as a source of spices for cooking, particularly in Asian societies [PMID 16081279]. The biosynthesis of three of the most prominent curcuminoids, curcumin, demethoxycurcumin, and bisdemethoxycurcumin is described in this pathway. About This Pathway Curcuminoid biosynthesis has been a topic of research for many years. Radiotracer studies have suggested several potential routes for curcuminoid synthesis [PMID 18603793] and complementary research on type III polyketide synthases in several species has provided further insights into potential curcuminoid biosynthetic mechanisms [PMID 11129580, 16496097]. In general, these studies suggested that two phenylpropanoid units derived from phenylalanine condense to form the curcumin scaffold. But, it remained unknown whether the hydroxy and methoxy groups were added before or after scaffold formation. A set of labeling experiments suggested that cinnamate (and likely cinnamoyl-CoA) was the primary source of a putative curcumin skeleton intermediate that lacks any functional modifications on either ring (referred to as bisdeshydroxybisdesmethoxycurcumin in [PMID 18603793]). But, the discovery and characterization of four enzymes involved in this pathway, DKS, and CURS1, 2, and 3, led to the proposal that 4-coumaroyl-CoA and feruloyl-CoA are likely to be the starter CoA ester substrates used by these enzymes. In this proposed pathway, the hydroxy and methoxy groups are introduced as part of the starter substrates in the first and second condensation reactions to produce a modified diketide intermediate and the final curcuminoid products [PMID 19622354, 19258320]. It remains to be seen whether the pathway proposed by [PMID 18603793] that calls for later modifications on the curcuminoid skeleton is performed through the activity of any enzymes from Curcuma longa that have not yet been characterized. Although it is not depicted on this pathway, the diketide-CoA esters are predicted to form a β-keto acid intermediate prior to the addition of the second CoA ester [PMID 19258320]. Regulation of curcuminoid biosynthesis will require further study, but a few hints have emerged from the characterization of these enzymes. DCS, the first enzyme in the pathway, appears to be subject to allosteric regulation. Because both DCS and the downstream CURS enzymes use feruloyl-CoA as a substrate, it may be important to ensure that not all of this compound is consumed by DCS. In comparison to the CURS enzymes, the homotropic activation of DCS may cause a relatively greater decrease in activity in response to reduced levels of feruloyl-CoA and thus promote an adequate flow of both the diketide-CoA esters and feruloyl-CoA to the downstream enzymes [PMID 19258320]. In addition, differential control of the three CURS (polyketide synthases) may help to account for differences in the levels and distribution of curcuminoids found within different organs and cultivars of tumeric. Although these enzymes are similar in sequence, they fall into two groups, with CURS1 and CURS2 showing similarities in substrate preference and transcript expression patterns that differ from CURS3 [PMID 19622354, 19258320]. Based on the medicinal importance of these compounds and other structurally related compounds found in other plant species, research on curcuminoid biosynthesis is likely to continue.

Reaction steps:
1. 4-coumarate + coenzyme A + ATP => (E)-4-coumaroyl-CoA + AMP + pyrophosphate (EC 6.2.1.12; 4-COUMARATE--COA-LIGASE-RXN)
   enzyme: 4-coumarate coenzyme A ligase [Lithospermum erythrorhizon], encoded by LE4CL-1; activated by Mg2+ (allosteric); evidence: PMID 8564301, 12232327. Note: 4-coumarate coenzyme A ligase (4CL) is the first enzyme involved in the conversion of 4-coumarate to 4-hydroxybenzoate, an important intermediate in the biosynthesis of quinones, general phenylpropanoid biosynthesis, and lignin biosynthesis. Two near full-length cDNAs (LE4CL-1, LE4CL-2), which encode 4-coumarate coenzyme A ligase (4CL), were cloned from a library of Lithospermum erythrorhizon. Genomic southern blot experiments suggested that there are probably three copies of LE4CL-1, whose transcription level was higher than that of LE4CL-2, in the Lithospermum erythrorhizon genome. The enzyme activity was demonstrated in cell free extracts, and was dependent on ATP, Mg2+, and coenzyme A.
   enzyme: 4-coumarate coenzyme A ligase [Arabidopsis thaliana], encoded by 4CL5 (AT3G21230)
   enzyme: 4-Coumarate:coenzyme A ligase [Sorghum bicolor], encoded by Sb04g005210.1; evidence: PMID 22313236. Note: 4-coumarate:CoA ligase (4CL) catalyzes the formation of 4-coumaroyl CoA, a precursor of monolignols. Phylogenetic analysis of the sorghum genome revealed 24 4CL(-like) proteins, five of which cluster with bona fide 4CLs from other species. Using a map-based cloning approach and analysis of two independent mutant alleles, the sorghum brown midrib2 (bmr2) locus was shown to encode 4CL. In vitro enzyme assays indicated that its preferred substrate is 4-coumarate. Missense mutations in the two bmr2 alleles result in loss of 4CL activity, probably as a result of improper folding as indicated by molecular modeling. Bmr2 is the most highly expressed 4CL in sorghum stems, leaves and roots, both at the seedling stage and in pre-flowering plants, but the products of several paralogs also display 4CL activity and compensate for some of the lost activity. The contribution of the paralogs varies between developmental stages and tissues. Gene expression assays indicated that Bmr2 is under auto-regulatory control, as reduced 4CL activity results in over-expression of the defective gene. Several 4CL paralogs are also up-regulated in response to the mutation.
   enzyme: 4-coumarate--CoA ligase [Oryza sativa], encoded by LOC_Os02g08100.1 (LOC_Os02g08100); evidence: PMID 21807887. Note: 4-Coumarate:coenzyme A ligase (4CL; EC 6.2.1.12) is a key enzyme in the phenylpropanoid metabolic pathways for monolignol and flavonoid biosynthesis. Its function is not completely understood in monocotyledons, which display a different monolignol composition and phenylpropanoid profile. In this study, five members of the 4CL gene family in the rice (Oryza sativa) genome were cloned and analyzed. Suppression of the expression of one of them, Os4CL3, resulted in significant lignin reduction, shorter plant growth, and other morphological changes. The 4CL-suppressed transgenics also displayed decreased panicle fertility, which may be attributed to abnormal anther development as a result of disrupted lignin synthesis. This study demonstrates that the rice 4CLs exhibit different in vitro catalytic properties from those in dicots and that 4CL-mediated metabolism in vivo may play important roles in regulating a broad range of biological events over the course of rice growth and development.
   enzyme: 4-coumarate--CoA ligase [Petroselinum crispum], encoded by 4CL2; evidence: PMID 921295, 3169018, 23644174. Note: There are two 4-coumarate:CoA ligase (4CL) isoenzymes in parsley (Petroselinum crispum, enoded by the 4CL1 and 4CL2 genes. The enzymes are specific for cinnamate and its ring-substituted derivatives. Similar activity has been observed with 4-coumarate and ferulate. The enzymes activity increases greatly upon irradiation of the cells. Near full-length cDNAs corresponding to the two genes have been sequenced and their primary structures were deduced. In order to purify the enzymes, RNA isolated from elicitor-treated cells was translated in vitro, and the products were immunoprecipitated with 4CL-specific antiserum and separated by two-dimensional polyacrylamide-gel electrophoresis. The two isoenzymes, which are nearly identical in their primary structures, are indistinguishable with regard to substrate specificity. The 4CL2 gene has been cloned and expressed in Escherichia coli for multiple projects aimed at the recombinant production of flavonoids [PMID 17468269, 23644174].
   enzyme: 4-coumarate:coenzyme A ligase [Pinus massoniana], encoded by 4CL1. Note: The coumarate:coenzyme A ligase 1 gene, isolated from Pinus massoniana Lamb (Pm4CL1), was functionally characterized using transgenic tobacco (Nicotiana tabacum L.) as a model plant. Results revealed that 4CL1 enzyme activity and lignin content in most antisense Pm4CL1 transgenic tobacco lines were decreased as compared to wild-type. In contrast, in the sense Pm4CL1 transgenic tobacco lines, average 4CL1 enzyme activity and lignin content were increased. These results support the participation of Pm4CL1 in lignin biosynthesis in P. massoniana.
   enzyme: 4-coumarate-CoA ligase [Arabidopsis thaliana], encoded by 4CL1 (AT1G51680), 4CL2 (AT3G21240), 4CL3 (AT1G65060); evidence: PMID 10417722. Note: 4-coumarate coenzyme A ligase is encoded by a gene family of three members, 4CL1, 4CL2 and 4CL3. The 4CL1, 4CL2 and 4CL3 proteins were expressed in E. coli where they were shown to have different substrate specificities. 4CL1 has higher substrate specificity for 4-coumarate and caffeate than ferulate. 4CL2 has higher specificity for caffeate than coumarate, and ferulate is not a substrate of 4CL2. 4CL3 has higher specificity for 4-coumarate than caffeate and ferulate. All three proteins are also able to convert cinnamate, albeit with low efficiency, and none would convert sinapate.
   enzyme: 4-coumarate coenzyme A ligase [Arabidopsis thaliana], encoded by 4CL1 (AT1G51680); evidence: PMID 10417722. Note: 4-coumarate coenzyme A ligase is encoded by a gene family of three members, 4CL1, 4CL2 and 4CL3. The 4CL1, 4CL2 and 4CL3 proteins were expressed in E. coli where they were shown to have different substrate specificities. 4CL1 has higher substrate specificity for 4-coumarate and caffeate than ferulate. 4CL2 has higher specificity for caffeate than coumarate, and ferulate is not a substrate of 4CL2. 4CL3 has higher specificity for 4-coumarate than caffeate and ferulate. All three proteins are also able to convert cinnamate, albeit with low efficiency, and none would convert sinapate.
   enzyme: 4-Coumarate:coenzyme A ligase [Panicum virgatum], encoded by Pavirv00037939m; evidence: PMID 21790609. Note: 4-Coumarate:coenzyme A ligase (4CL) is one of the key enzymes involved in the monolignol biosynthethic pathway. Two homologous 4CL genes, Pv4CL1 and Pv4CL2, were identified in switchgrass (Panicum virgatum) through phylogenetic analysis. Gene expression patterns and enzymatic activity assays suggested that Pv4CL1 is involved in monolignol biosynthesis. Stable transgenic plants were obtained with Pv4CL1 down-regulated. RNA interference of Pv4CL1 reduced extractable 4CL activity by 80%, leading to a reduction in lignin content with decreased guaiacyl unit composition. Altered lignification patterns in the stems of RNAi transgenic plants were observed with phloroglucinol-HCl staining. The transgenic plants also had uncompromised biomass yields. The results supports that Pv4CL1, but not Pv4CL2, is the key 4CL isozyme involved in lignin biosynthesis.
   enzyme: 4-coumarate coenzyme A ligase [Lithospermum erythrorhizon], gene not recorded
   enzyme: 4-coumarate:CoA ligase [Hypericum calycinum], encoded by CNL; activated by K+, Mg2+; located in peroxisome; evidence: PMID 22992510. Note: CNL has cinnamate:CoA ligase activity based on in vitro assays. Though CNL can act on a number of substrates, the level of activity is substantially reduced when compounds other than trans-cinnamate are used in the assay. For example, CoA ligase activity is drops by almost 80% when 4-coumarate is used as the substrate. Transcripts of CNL are up-regulated following treatment with a yeast elicitor and prior to production of the hyperxanthone E phytoalexin suggesting that this enzyme helps to shunt trans-cinnamate towards benzenoid compound biosynthesis, such as hyperxanthone E biosynthesis, and away from phenylpropanoid biosynthesis. The activity of this enzyme depends on Mg2+ and K+. Optimal concentrations for these cations are 2.5 and 100 mM, respectively.
   enzyme: 4-coumarate:CoA ligase [Petunia x hybrida], encoded by CNL; located in peroxisome; evidence: PMID 22649270, 22771854. Note: CNL (CiNnamate:CoA Ligase),also known as AAE (Acyl Activating Enzyme), is believed to perform the first committed step in a benzenoid biosynthetic route in Petunia x hybrida [PMID 22771854, 22649270]. Recombinant His-tagged CNL affinity-purified from E.coli showed activity with 4-coumarate, trans-caffeate, and trans-cinnamate in vitro. But, it had the highest affinity for and highest catalytic activity with trans-cinnamate suggesting that this is the preferred endogenous substrate for this enzyme. CNL/AAE did not show any activity with ferulic acid, benzoic acid, or short, medium, or long-chain fatty acids. Its cinnamate:CoA ligase activity was further supported through experiments performed using a chemically refolded recombinant preparation of CNL derived from a cDNA that gives rise to a shorter protein. Several additional types of evidence support the identity of CNL/AAE as a trans-cinnamate:CoA ligase. First, changes in AAE transcripts levels seem to match those observed for other enzymes participating in the floral volatile benzenoid/phenylpropanoid biosynthetic pathway and CNL/AAE transcripts are similarly expressed at a notably higher level in petal limb tissue. Second, RNAi-based analyses reveal that knocking down CNL/AAE transcript levels compromise the ability of the plants to produce benzenoid compounds downstream of benzoyl-CoA such as phenylethylbenzoate and benzylbenzoate. Finally, CNL/AAE localizes to the peroxisome consistent with the localization of another enzyme in this pathway [PMID 22649270, 22771854, 19659733].
2. H+ + (E)-4-coumaroyl-CoA + malonyl-CoA => 4-coumaroylacetyl-CoA + coenzyme A + CO2 (EC 2.3.1.218; RXN-11220)
   enzyme: p-coumaroyl-diketide-CoA synthase [Curcuma longa], encoded by DCS; evidence: PMID 19258320, 12636085. Note: The diketide synthase enzyme was identified while searching for type III polyketide synthases and its substrate specificity was determined through in vitro experiments.The enzyme appears to prefer feruloyl-CoA. It can also accept p-coumaroyl-CoA, but it does not appear to act on cinnamoyl-CoA at all in vitro. Enzymatic assays performed using feruloyl-CoA indicated that DCS behaves like an allosteric enzyme that has homotropic activation properties. Kinetic analyses were performed based in these allosteric properties. The DCS transcript is expressed both in the leaves and rhizomes of Curcuma longa though the levels are higher in the rhizome which is consistent with the elevated levels of curcurminoids detected there. Type III polyketide synthases are generally homodimers of ketosynthase, but the dimerization of DCS has not been directly investigated to date. DCS has the canonical Cys-Asn-His catalytic triad found in other members of this enzyme family.
   enzyme: p-coumaroyl-diketide-CoA synthase [Wachendorfia thyrsiflora], encoded by PKS1; evidence: PMID 16496097. Note: This enzyme, involved in phenylphenalenone biosynthesis, was identified using a targeted sequence-based search in this species of plants (Wachendorfia thyrsiflora), because it produces high levels of phenylphenalenones but no other compounds known to be formed through similar enzymatic activities. In vitro assays revealed a broad substrate specificity for this protein. For instance, it could act on aromatic and aliphatic CoA esters including unsaturated phenylpropanoid-CoA esters. The best substrate appeared to be 4-coumaroyl-CoA. The enzyme could catalyze the condensation of this starter with one or two molecules of malonyl-CoA, but the former was favored (~80%). This would be consistent with the enzyme performing the first step in a parsimonious phenylphenalenone biosynthesis pathway. There is still a question about whether PKS1 also has the ability to catalyze the diarylheptanoid synthesis condensation, the third step in the phenylphenalenone biosynthesis pathway. Researchers attempted to incubate the enzyme with the putative substrates of this reaction, namely an artifical NAC-diketide substrate and phenylpropanoid-CoA esters, but no products were obtained in vitro. So, it seems likely that this second condensation is carried out by another enzyme. However, PKS1's ability to perform this reaction cannot be conclusively ruled out. If PKS1 did catalyze both reactions, it would require an ordered switch of chain extenders between successive reactions.
3. 4-coumaroylacetyl-CoA + H2O => 4-coumaroyl-diketide + coenzyme A + H+ (RXN-11254)
   no enzyme is linked to this step in the database
4. S-adenosyl-L-methionine + (E)-caffeoyl-CoA => H+ + feruloyl-CoA + S-adenosyl-L-homocysteine (EC 2.1.1.104; CAFFEOYL-COA-O-METHYLTRANSFERASE-RXN)
   enzyme: caffeoyl-CoA 3-O-methyltransferase [Mesembryanthemum crystallinum], encoded by G-27147; activated by Zn2+, Ca2+, Co2+, Mg2+; inhibited by Cu2+; evidence: PMID 12941960, 18342334. Note: The cDNA encoding for a cation (Mg2+) dependent phenylpropanoid and flavonoid O-methyltransferase (PFOMT) was identified by screening a cDNA library generated from irradiated leaves of Mesembryanthemum crystallinum using the caffeoyl-CoA OMT (CCoAOMT) from Stellaria longipes as probe. The gene was recombinant expressed in E. coli, partially purified and catalytic properties of the enzyme determined. Both partially purified native PFOMT and partially purified heterologous PFOMT were functional characterized and confirmed the promiscuous nature of the enzyme(s) with regard to substrate specificity which distinguishes PFOMT from the other members of the more substrate specific class I OMT's. It could be demonstrated that the recombinant PFOMT catalyzed single as well as dual O-methylation(s) with alternating regio-specificity in dependence on the substrates. However, PFOMT catalyzed O-methylation was restricted to the meta-position of aromatic vicinal dihydroxy groups. PFOMT catalyzed the single O-methylation of the flavonoid quercetin to yield isorhamnetin as well as the phenylpropanoids trans-caffeate, 1-O-caffeoyl-β-D-glucose and caffeoyl-CoA to form ferulate, 1-O-feruloyl-β-D-glucose and feruloyl-CoA, respectively. Especially the O-methylation of 1-O-caffeoyl-β-D-glucose is very unique and had not yet been reported. Furthermore, PFOMT catalyzed dual sequential O-methylations of the flavonoids quercetagetin, myricetin and gossypetin generating quercetagetin 3',6-dimethyl ether, syringetin and gossypetin 3',8-dimethyl ether via corresponding monomethylated intermediates which is also a unique feature of the PFOMT compared to other class I OMT's. The PFOMT has been suggested to form a subclade within the class I OMT's based on its broad substrate acceptance and phylogenetic analysis. Using site-directed mutagenesis, in silico docking experiments and crystalized PFOMT the reason behind the broad substrate range catalyzed by the dimeric PFOMT was found to lay in the structure of the N-terminus and a variable loop near the C-terminus. Only small changes in these two regions transformed the broad substrate specificity of the PFOMT into the narrow substrate specificity of a CCoAOMT.
   enzyme: caffeoyl-CoA O-methyltransferase [Oryza sativa], encoded by ROMT-15; evidence: PMID 16412485, 17943312. Note: The ROMT-15 gene was one of 19 genes an O-methyltransferase (OMT) domain found in the rice genome. It was one of only two class I OMTs, which resemble EC 2.1.1.104, caffeoyl-CoA O-methyltransferase. Real-time PCR showed that the gene was expressed in stem and roots more than in other tissues. The gene was later cloned with as a glutathione S-transferase (GST) tag and expressed in Escherichia coli, and the recombinant protein was purified. Assays with potential substrates showed that the enzyme was active with both trans-caffeoyl-CoA and flavonoids. had the highest activity with 7,8-dihydroxyflavone, followed by myricetin, trans-caffeoyl-CoA, luteolin, tricetin, and 5-hydroxyferulate. The enzyme could not utilize the flavanones (2S)-naringenin, (+)-taxifolin and (2S)-eriodictyol, the flavone apigenin, and the flavonol kaempferol, suggesting that 2,3-double bond and hydroxyl groups at positions 3' and 4' are both required for catalytic activity. When acting on most flavonoids, the enzyme catalyzed a 3'-hydroxylation. However, after acting on tricetin and on myricetin, forming selgin and laricitrin, respectively, the enzyme catalyzed the 5'-hydroxylation of the prduct, forming tricin and syringetin, respectively. This activity is known as EC 2.1.1.175, tricin synthase. Unlike the wheat enzyme EC 2.1.1.169, tricetin 3′,4′,5′-O-trimethyltransferase, the enzyme did not catalyze a third hydroxylation reaction on tricin. The activity of the enzyme is metal-dependent, and Mg2+ is the best cation for catalytic activity, followed by Co2+ and Mn2+.
   enzyme: caffeoyl-CoA O-methyltransferase [Arabidopsis thaliana], encoded by CCoAOMT1 (AT4G34050). Note: Arabidopsis plants accumulate scopoletin, predominantly in roots. The caffeoyl-CoA O-methyltransferase, CCoAOMT1 (At4G34050), is involved in producing the precursor feruloyl-CoA. The amount of scopoletin in CCoAOMT1 mutant plant roots was only 30% of the level in wild-type roots. In an in vitro assay of the recombinant CCoAOMT1, caffeoyl-CoA was shown a good substrate. In contrast, the enzyme activity with caffeic acid was only 5% of the activity with caffeoyl-CoA.
   enzyme: Caffeoyl-CoA O-methyltransferase [Medicago sativa], encoded by CAMT_MEDSA; evidence: PMID 11158530. Note: Transgenic alfalfa plants harboring caffeoyl coenzyme A O-methyltransferase (CCoAOMT) cDNA sequences under control of the bean phenylalanine ammonia-lyase PAL2 promoter were generated and characterized. Strong downregulation of CCoAOMT led to reduced lignin levels, a reduction in G units without reduction in S units, and increases in beta-5 linked dimers of G units. Accumulation of soluble caffeic acid beta-d-glucoside were also determined in CCoAOMT downregulated plants. The results suggest that CCoAOMT does not significantly contribute to the 3-O-methylation step in S lignin biosynthesis in alfalfa.
   enzyme: caffeoyl-CoA 3-O methyltransferase [Coffea canephora], encoded by CCoAOMT1. Note: A cDNA clone was isolated from tissues of C. caenophora. The cDNA was recombinantly expresed in E.coli and the protein was purified by GST tag chromatography. The recombinant protein was shown to be a Caffeoyl-CoA 3-O methyltransferase. The transcript levels peak at the green and yellow stages and falling at the red stage and is expressed in all the tissues examined.
   enzyme: caffeoyl-CoA-O-methyltransferase [Capsicum chinense], encoded by CCoAOMT. Note: A cDNA clone was isolated from habanero Capsicum chinense placenta. Transcript accumulation of CCoAOMT was seen in the placental tissue at three different fruit maturity stages. The molecular weight of the protein was determined at 39.6 kDa and it was shown to catalyze the conversion of (E)-caffeoyl-CoA to feruloyl-CoA.
   enzyme: caffeoyl-CoA O-methyltransferase [Arabidopsis thaliana], encoded by AT1G67990; evidence: PMID 19077165. Note: At1G67990 was expressed in E. coli, purified and analyzed for enzyme activity. The recombinant enzyme was found to catalyze the methylation of caffeoyl-CoA, trihydroxyferuloyl spermidine and tricaffeoyl spermidine. Mono- and di-methylated intermediates were identified, in addition to the tri-methylated products. It is noteworthy that although in vitro enzyme assays detected At1G67990 activity with tricaffeoyl spermidine, there may be other unknown methyltransferases involved in the O-methylation of tricaffeoyl spermidine in vivo. This was indicated in At1G67990 RNAi silenced mutants, where trihydroxyferuloyl spermidine was increasingly accumulated, but no accumulation of tricaffeoyl spermidine was found.
   enzyme: caffeoyl-CoA O-methyltransferase [Arabidopsis thaliana], encoded by AT4G26220; evidence: PMID 23416302, 23644174. Note: The CCoAOMT7 (AT4G26220) gene of Arabidopsis thaliana col belongs to a group of Mg2+-dependent low molecular weight (23–27 kDa) methyltransferases with a preference for caffeoyl coenzyme A esters known as CCoAOMTs. The gene was cloned and functionally expressed in Escherichia coli, and the recombinant protein was purified to homogeneity. The purified protein was able to methylate trans-caffeoyl-CoA as expected, but was much more active with luteolin (3-fold) and quercetin (2-fold). The enzyme was also active with the flavanone (2S)-eriodictyol (at half the activity with trans-caffeoyl-CoA). Rather unusally, the enzyme could methylate this substrate at either the 3' or 4' positions,forming homoeriodictyol and (2S)-hesperetin, respectively. The was used as part of an engineered pathway for the production of scopoletin. The recombinant E. coli strain was able to produce 6.6 mg/L scopoletin in 60 h when 1 mM trans-caffeate was fed, indicating that the enzyme is functional in vivo and can utilize the Escherichia coli endogenous S-adenosyl-L-methionine as the methyl donor.
   enzyme: Caffeoyl coenzyme A O-methyltransferase [Linum usitatissimum], encoded by Lus10019841.g. Note: Caffeoyl coenzyme A O-methyltransferase (CCoAOMT, EC 2.1.1.104) down-regulated-flax (Linum usitatissimum) plants were generated using an antisense strategy and functionally characterized. Chemical analyses (acetyl bromide and thioacidolysis) revealed that the lignin quantity was reduced and that the Syringyl/Guaïacyl (S/G) lignin monomer ratio was modified in the non-condensed lignin fraction of two independent down-regulated lines. In addition UV microspectroscopy also indicated that CCoAOMT down-regulation induced changes in xylem cell-wall structure and the lignin fractions. Recombinant flax CCoAOMT protein was produced and its affinity for different potential substrates evaluated. Results indicated that the preferred substrate was caffeoyl coenzyme A, followed by 5-hydroxyconiferaldehyde suggesting that flax CCoAOMT possesses a small, but probably significant 5' methylating activity, in addition to a more usual 3' methylating activity [PMID 19004632].
5. H+ + feruloyl-CoA + malonyl-CoA => feruloylacetyl-CoA + coenzyme A + CO2 (EC 2.3.1.218; RXN-11221)
   enzyme: feruloyl-diketide-CoA synthase [Curcuma longa], encoded by DCS; evidence: PMID 19258320, 12636085. Note: The diketide synthase enzyme was identified while searching for type III polyketide synthases and its substrate specificity was determined through in vitro experiments.The enzyme appears to prefer feruloyl-CoA. It can also accept p-coumaroyl-CoA, but it does not appear to act on cinnamoyl-CoA at all in vitro. Enzymatic assays performed using feruloyl-CoA indicated that DCS behaves like an allosteric enzyme that has homotropic activation properties. Kinetic analyses were performed based in these allosteric properties. The DCS transcript is expressed both in the leaves and rhizomes of Curcuma longa though the levels are higher in the rhizome which is consistent with the elevated levels of curcurminoids detected there. Type III polyketide synthases are generally homodimers of ketosynthase, but the dimerization of DCS has not been directly investigated to date. DCS has the canonical Cys-Asn-His catalytic triad found in other members of this enzyme family.
6. feruloylacetyl-CoA + H2O => feruloyl diketide + coenzyme A + H+ (RXN-21154)
   no enzyme is linked to this step in the database
7. feruloyl-CoA + 4-coumaroyl-diketide + H+ => demethoxycurcumin + coenzyme A + CO2 (RXN-21158)
   no enzyme is linked to this step in the database
   follows step 4
8. (E)-4-coumaroyl-CoA + 4-coumaroyl-diketide + H+ => bisdemethoxycurcumin + coenzyme A + CO2 (RXN-21157)
   no enzyme is linked to this step in the database
   follows step 1
9. (E)-4-coumaroyl-CoA + feruloyl diketide + H+ => demethoxycurcumin + coenzyme A + CO2 (RXN-21156)
   no enzyme is linked to this step in the database
   follows step 1
10. feruloyl-CoA + feruloyl diketide + H+ => curcumin + coenzyme A + CO2 (RXN-21155)
   no enzyme is linked to this step in the database
   follows step 4

Genes (19): LE4CL-1, 4CL5, Sb04g005210, LOC_Os02g08100.1, 4CL2, 4CL1, Pavirv00037939m, 4CL3, CNL, DCS, PKS1, G-27147, ROMT-15, CCoAOMT1, CAMT_MEDSA, CCoAOMT, AT1G67990, AT4G26220, Lus10019841.g
